Participants:
- N-terminal L-aspartyl-L-aspartyl-L-aspartyl-[protein]: GENERIC:14863; reactive part N-terminal L-Asp-L-Asp-L-Asp residue (CHEBI:141602)
- acetyl-CoA [acetyl-CoA(4−)]: CHEBI:57288; formula C23H34N7O17P3S, charge -4; SMILES CC(=O)SCCNC(=O)CCNC(=O)[C@H](O)C(C)(C)COP(=O)([O-])OP(=O)([O-])OC[C@H]1O[C@@H](n2cnc3c(N)ncnc32)[C@H](O)[C@@H]1OP(=O)([O-])[O-]
- N-terminal N-acetyl-L-aspartyl-L-aspartyl-L-aspartyl-[protein]: GENERIC:14864; reactive part N-terminal N-acetyl-L-Asp-L-Asp-L-Asp residue (CHEBI:141604)
- CoA [coenzyme A(4−)]: CHEBI:57287; formula C21H32N7O16P3S, charge -4; SMILES CC(C)(COP(=O)([O-])OP(=O)([O-])OC[C@H]1O[C@@H](n2cnc3c(N)ncnc32)[C@H](O)[C@@H]1OP(=O)([O-])[O-])[C@@H](O)C(=O)NCCC(=O)NCCS
- H(+) [hydron]: CHEBI:15378; formula H, charge 1; SMILES [H+]
Reaction SMILES (left to right): *C(=O)[C@H](CC(=O)[O-])NC(=O)[C@H](CC(=O)[O-])NC(=O)[C@@H]([NH3+])CC(=O)[O-].CC(=O)SCCNC(=O)CCNC(=O)[C@H](O)C(C)(C)COP(=O)([O-])OP(=O)([O-])OC[C@H]1O[C@@H](N2C=NC3=C2N=CN=C3N)[C@H](O)[C@@H]1OP(=O)([O-])[O-]>>*C(=O)[C@H](CC(=O)[O-])NC(=O)[C@H](CC(=O)[O-])NC(=O)[C@H](CC(=O)[O-])NC(C)=O.CC(C)(COP(=O)([O-])OP(=O)([O-])OC[C@H]1O[C@@H](N2C=NC3=C2N=CN=C3N)[C@H](O)[C@@H]1OP(=O)([O-])[O-])[C@@H](O)C(=O)NCCC(=O)NCCS.[H+]
Status: approved, chemically balanced.

Enzymes curated in Swiss-Prot (3 proteins, 3 organisms):
- Drosophila melanogaster (Fruit fly): Naa80, N-alpha-acetyltransferase 80 (Q59DX8; experimental; PMID:29581307)
- Homo sapiens (Human): NAA80, N-alpha-acetyltransferase 80 (Q93015; experimental; PMID:29581253, PMID:29581307)
- Mus musculus (Mouse): Naa80, N-alpha-acetyltransferase 80 (Q9R123; by similarity)

Literature: PMID:29581253, PMID:29581307

These participants make up RHEA:57328: N-terminal L-aspartyl-L-aspartyl-L-aspartyl-[protein] + acetyl-CoA = N-terminal N-acetyl-L-aspartyl-L-aspartyl-L-aspartyl-[protein] + CoA + H(+)
Gene Ontology function: GO:0004596 protein-N-terminal amino-acid acetyltransferase activity
Cross-references: MetaCyc RXN66-676
Specific form of: N-terminal L-(Asp/Glu)3-[protein] + acetyl-CoA = N-terminal N-acetyl-L-(Asp/Glu)3-[protein] + CoA + H(+) (RHEA:57320)
